Thermodynamics of the reactions of glucose-1-phosphate adenylyltransferase (EC 2.7.7.27), NIST TECRDB

ATP(aq) + D-glucose 1-phosphate(aq) = ADPglucose(aq) + pyrophosphate(aq)
  Espada J.; J. Biol. Chem.; 237 3577 (1962). Method: radioactivity and spectrophotometry. Buffer: Tris (0.050 mol dm-3) + HCl.
  - K' 1.1, T 310.15 K, pH 7.9, rating C